Widespread extracellular matrix (ECM) pathway silencing by DNA hypermethylation in colon cancer
Genomic and epigenomic integration identifies a prognostic signature in colon cancer. Joo Mi Yi, et al. Clin Cancer Res. ;17(6):1535-1545. PMC3077819, Figure 2

Widespread extracellular matrix (ECM) pathway silencing by DNA hypermethylation in colon cancer. (A) Hypermethylated genes in colon cancer (green circled) are highlighted on a map of the ECM pathway. The network shows interaction of the genes with each other within the extracellular matrix. Circled (green) genes include 13 hypermethylated genes in CRC derived from our gene discovery approach (LAMA1, MMP2, FBN2, CPAMD8, NTNG1, NRCAM, EVL and GPNMB, FLNC, CD109, ICAM5, HAPLN1, and IGFBP3). Arrows indicate incoming (←) or outcomming (→) connector between proteins. Colors (Green/Red/Black) of line describe positive, negative, and unspecified effect of functional interaction (www.genego.com). An additional 6 genes including TIMP2, TIMP3, MMP9, Nidogen, Osteonectin, and PLAU were previously identified to be down-regulated in association with DNA methylation in other cancer types, and now are shown to be similarly altered in colon cancers in the present study. The functional gene ontology analysis was performed using the MetaCore database (GeneGo). The Table below the schematic figure shows the putative role of all of these 19 genes in the ECM pathway.

Text mining of the figure suggests these Homo sapiens genes: GPI, C3, RET, CD109, EVL, SAMD9L, FBN2, FLNC, GPNMB, MMP3, HAPLN1, IGFBP3, LAMA1, VTN, NTNG1, NRCAM, CTNNB1, TIMP3, TIMP2, SPARC, PLAU, PLG
